A KEGG ortholog group

Functional classification:
- KEGG Orthology (KO) > Brite Hierarchies > Protein families: metabolism > Lipopolysaccharide biosynthesis proteins
- Lipopolysaccharide biosynthesis proteins > Core region

This ortholog is lipopolysaccharide core galacturonosyltransferase RgtA.
KEGG ortholog K23084
Symbol: rgtA
EC: 2.4.1.-

Cross-references:
- COG: COG1807
- CAZy: GT83

References:
- Kanjilal-Kolar S et al. Expression cloning of three Rhizobium leguminosarum lipopolysaccharide core galacturonosyltransferases. J Biol Chem 281:12865-78 (2006) PMID:16497674
